MNXR164440: glutaconyl-CoA decarboxylase

Reaction: (2E)-butenoyl-CoA (MNXM1363936) [side 1] + CO2 (MNXM13) [side 1] + Na(+) (MNXM27) [side 2] = H(+) (MNXM1) [side 1] + Na(+) (MNXM27) [side 1] + (2E)-glutaconyl-CoA (MNXM725881) [side 1]
Mass and charge balanced. Transport between compartments.
EC numbers: 7.2.4.5 (glutaconyl-CoA decarboxylase)

The same reaction in each source database:
- MetaCyc RXN-19739: (E)-glutaconyl-CoA [inside] + H+ [inside] + Na+ [inside] => CO2 [inside] + crotonyl-CoA [inside] + Na+ [outside]
- VMH GLUTACCOADC: Glutaconoyl-CoA [cytosol] + Sodium [cytosol] => Carbon dioxide [cytosol] + crotonoyl-CoA(4-) [cytosol] + Sodium [extracellular]
- VMH GLUTACCOADCpp: Glutaconoyl-CoA [cytosol] + Sodium [cytosol] => Carbon dioxide [cytosol] + crotonoyl-CoA(4-) [cytosol] + Sodium [periplasm]
